A mathematical model (Homo sapiens)

Compartments: cyt (size 2) NCIT:C13226; nuc (size 1) NCIT:C13197

Species
- TGFb_TGFR1_surface [cyt]: symbol TGFb_R1_surface; initial 16.1097; UniProt P01137 TGFB1; UniProt P36897 TGFBR1; NCIT:C13376; GO:0070021
- TGFb_TGFR2_surface [cyt]: symbol TGFb_R2_surface; initial 6.94112; UniProt P37173 TGFBR2; UniProt P01137 TGFB1; NCIT:C13376; GO:0070021
- TGFb_TGFR1_endo [cyt]: symbol TGFb_R1_endo; initial 18.7631; UniProt P01137 TGFB1; UniProt P36897 TGFBR1; GO:0016197; GO:0070021
- TGFb_TGFR2_endo [cyt]: symbol TGFb_R2_endo; initial 28.0581; UniProt P01137 TGFB1; UniProt P37173 TGFBR2; GO:0070021; GO:0016197
- TGFb [cyt]: initial 100; UniProt P01137 TGFB1
- TGFb_In [cyt]: initial 0; UniProt P01137 TGFB1; GO:0016197
- Active_TGFR2 [cyt]: symbol Active_R2; initial 0; UniProt P37173 TGFBR2; NCIT:C45329
- Active_TGFb-TGFR1-TGFR2 [cyt]: symbol Active_Rec; initial 0; UniProt P37173 TGFBR2; UniProt P36897 TGFBR1; UniProt P01137 TGFB1; NCIT:C45329
- Active_TGFb-TGFR1-TGFR2_endo [cyt]: symbol Active_Rec_endo; initial 0; UniProt P37173 TGFBR2; UniProt P36897 TGFBR1; UniProt P01137 TGFB1; GO:0016197; NCIT:C45329
- Inactive_TGFb-TGFR1-TGFR2 [cyt]: symbol Inactive_Rec; initial 0; UniProt P36897 TGFBR1; UniProt P01137 TGFB1; UniProt P37173 TGFBR2; NCIT:C154407
- pSMAD2_c [cyt]: symbol pS2_c; initial 0; UniProt Q15796 SMAD2; PR:000037070; NCIT:C13226
- SMAD2_c [cyt]: symbol S2_c; initial 638.643; UniProt Q15796 SMAD2; NCIT:C13226
- SMAD4_c [cyt]: symbol S4_c; initial 460.476; UniProt Q13485 SMAD4; NCIT:C13226
- pSMAD2_pSMAD2_SMAD4_c [cyt]: symbol pS2_pS2_S4_c; initial 0; UniProt Q15796 SMAD2; UniProt Q13485 SMAD4; PR:000037070; NCIT:C13226
- pSMAD2_trimer_c [cyt]: symbol pS2_pS2_pS2_c; initial 0; UniProt Q15796 SMAD2; GO:0070206; PR:000037070; NCIT:C13226
- SMAD7_mRNA [cyt]: symbol Smad7mRNA; initial 0.0564201; UniProt O15105 SMAD7
- SMAD7 [cyt]: symbol S7; initial 12.0434; UniProt O15105 SMAD7
- SMAD7_mRNA1 [nuc]: symbol Smad7mRNA1; initial 0.367083; UniProt O15105 SMAD7
- pSMAD2_n [nuc]: symbol pS2_n; initial 0; UniProt Q15796 SMAD2; NCIT:C13197; PR:000037070
- pSMAD2_pSMAD2_SMAD4_n [nuc]: symbol pS2_pS2_S4_n; initial 0; UniProt Q15796 SMAD2; UniProt Q13485 SMAD4; PR:000037070; NCIT:C13197
- pSMAD2_trimer_n [nuc]: symbol pS2_pS2_pS2_n; initial 0; UniProt Q15796 SMAD2; PR:000037070; NCIT:C13197
- SMAD2_n [nuc]: symbol S2_n; initial 237.399; UniProt Q15796 SMAD2; NCIT:C13197
- SMAD4_n [nuc]: symbol S4_n; initial 169.417; UniProt Q13485 SMAD4; NCIT:C13197

Reactions
1. reaction1: TGFb [cyt] => (nothing)
   modifier: TGFb_TGFR2_surface [cyt] (raises the rate)
   rate = cyt * Function_for_reaction1(TGFb, TGFb_R2_surface, k_medium, kf_R2_activation)
   NCIT:C20139
2. reaction2: TGFb_TGFR2_surface [cyt] => (nothing)
   modifier: TGFb [cyt] (raises the rate)
   rate = cyt * Function_for_reaction2(TGFb, TGFb_R2_surface, kf_R2_activation)
   GO:0001881
3. reaction3: (nothing) => Active_TGFR2 [cyt]
   modifiers: TGFb [cyt] (raises the rate), TGFb_TGFR2_surface [cyt] (raises the rate)
   rate = cyt * Function_for_reaction3(TGFb, TGFb_R2_surface, kf_R2_activation)
   NCIT:C40702
4. reaction4: Active_TGFR2 [cyt] => (nothing)
   rate = cyt * Function_for_reaction4(Active_R2, index_kb_R2, kf_R2_activation)
   GO:0032801
5. reaction5: (nothing) => TGFb_TGFR2_surface [cyt]
   modifier: Active_TGFR2 [cyt] (raises the rate)
   rate = cyt * Function_for_reaction5(Active_R2, index_kb_R2, kf_R2_activation)
   GO:0034394
6. reaction6: (nothing) => TGFb [cyt]
   modifier: Active_TGFR2 [cyt] (raises the rate)
   rate = cyt * Function_for_reaction6(Active_R2, index_kb_R2, k_medium, kf_R2_activation)
7. reaction7: TGFb_TGFR1_surface [cyt] + Active_TGFR2 [cyt] => Active_TGFb-TGFR1-TGFR2 [cyt]
   rate = cyt * kf_R1_activation * TGFb_R1_surface * Active_R2
8. reaction8: Active_TGFb-TGFR1-TGFR2 [cyt] => TGFb_TGFR1_surface [cyt] + Active_TGFR2 [cyt]
   rate = cyt * Function_for_reaction8(Active_Rec, index_kb_R1, kf_R1_activation)
9. reaction9: Active_TGFb-TGFR1-TGFR2_endo [cyt] => TGFb_TGFR1_endo [cyt] + TGFb_In [cyt]
   rate = cyt * kdeg_R2 * Active_Rec_endo
   GO:0001881
10. reaction10: Active_TGFb-TGFR1-TGFR2_endo [cyt] => TGFb_TGFR2_endo [cyt] + TGFb_In [cyt]
   rate = cyt * kdeg_R1 * Active_Rec_endo
   GO:0001881
11. reaction11: Active_TGFb-TGFR1-TGFR2_endo [cyt] => TGFb_TGFR1_endo [cyt] + TGFb_TGFR2_endo [cyt]
   rate = cyt * kin_deg_Ligand * Active_Rec_endo
   GO:0001881
12. reaction12: TGFb_TGFR1_endo [cyt] => (nothing)
   rate = cyt * kdeg_R1 * TGFb_R1_endo
13. reaction13: TGFb_TGFR2_endo [cyt] => (nothing)
   rate = cyt * kdeg_R2 * TGFb_R2_endo
14. reaction14: Active_TGFb-TGFR1-TGFR2 [cyt] + SMAD7 [cyt] => Inactive_TGFb-TGFR1-TGFR2 [cyt]
   rate = cyt * kf_Seq_S7_Rec * Active_Rec * S7
15. reaction15: Inactive_TGFb-TGFR1-TGFR2 [cyt] => Active_TGFb-TGFR1-TGFR2 [cyt] + SMAD7 [cyt]
   rate = cyt * Function_for_reaction15(Inactive_Rec, index_seq_kb, kf_Seq_S7_Rec)
   GO:0001881
16. reaction16: Inactive_TGFb-TGFR1-TGFR2 [cyt] => TGFb_TGFR1_surface [cyt] + TGFb_TGFR2_surface [cyt] + SMAD7 [cyt]
   rate = cyt * Function_for_reaction16(Inactive_Rec, index_induced_ligand_deg, kin_deg_Ligand)
   GO:0001881
17. reaction17: Inactive_TGFb-TGFR1-TGFR2 [cyt] => TGFb_TGFR1_surface [cyt] + TGFb_In [cyt] + SMAD7 [cyt]
   rate = cyt * Function_for_reaction17(Inactive_Rec, index_induced_R2_deg, kdeg_R2)
   GO:0001881
18. reaction18: TGFb_TGFR1_surface [cyt] => TGFb_TGFR1_endo [cyt]
   rate = cyt * k_in_1 * TGFb_R1_surface
   GO:0048227
19. reaction19: TGFb_TGFR2_surface [cyt] => TGFb_TGFR2_endo [cyt]
   rate = cyt * k_in_2 * TGFb_R2_surface
   GO:0048227
20. reaction20: TGFb_TGFR1_endo [cyt] => TGFb_TGFR1_surface [cyt]
   rate = cyt * Function_for_reaction20(TGFb_R1_endo, index_k_out_1_relative_speed, k_in_1)
   GO:1990126
21. reaction21: TGFb_TGFR2_endo [cyt] => TGFb_TGFR2_surface [cyt]
   rate = cyt * Function_for_reaction21(TGFb_R2_endo, index_k_out_2_relative_speed, k_in_2)
   GO:1990126
22. reaction22: Active_TGFb-TGFR1-TGFR2 [cyt] => Active_TGFb-TGFR1-TGFR2_endo [cyt]
   rate = cyt * Function_for_reaction22(Active_Rec, index_active_Rec_internalize, k_in_1)
   GO:0048227
23. reaction23: Active_TGFb-TGFR1-TGFR2_endo [cyt] => TGFb_TGFR1_endo [cyt] + TGFb_TGFR2_endo [cyt] + TGFb_In [cyt]
   rate = cyt * k_disso_Active_Rec * Active_Rec_endo
   GO:0001881
24. reaction24: TGFb_In [cyt] => (nothing)
   rate = cyt * kin_deg_Ligand * TGFb_In
25. reaction25: SMAD2_c [cyt] => pSMAD2_c [cyt]
   modifier: Active_TGFb-TGFR1-TGFR2_endo [cyt] (raises the rate)
   rate = cyt * Function_for_reaction25(Active_Rec_endo, S2_c, k_phosphorylation)
26. reaction26: 2 pSMAD2_c [cyt] + SMAD4_c [cyt] => pSMAD2_pSMAD2_SMAD4_c [cyt]
   rate = cyt * kf_trimmer * pS2_c^2 * S4_c
   GO:0070208
27. reaction27: pSMAD2_pSMAD2_SMAD4_c [cyt] => 2 pSMAD2_c [cyt] + SMAD4_c [cyt]
   rate = cyt * kb_trimmer * pS2_pS2_S4_c
28. reaction28: 2 pSMAD2_n [nuc] + SMAD4_n [nuc] => pSMAD2_pSMAD2_SMAD4_n [nuc]
   rate = nuc * kf_trimmer * pS2_n^2 * S4_n
   GO:0070208
29. reaction29: pSMAD2_pSMAD2_SMAD4_n [nuc] => 2 pSMAD2_n [nuc] + SMAD4_n [nuc]
   rate = nuc * kb_trimmer * pS2_pS2_S4_n
30. reaction30: 3 pSMAD2_c [cyt] => pSMAD2_trimer_c [cyt]
   rate = cyt * Function_for_reaction30(index_kf_homotrimer, kf_trimmer, pS2_c)
   GO:0070207
31. reaction31: 3 pSMAD2_n [nuc] => pSMAD2_trimer_n [nuc]
   rate = nuc * Function_for_reaction31(index_kf_homotrimer, kf_trimmer, pS2_n)
   GO:0070207
32. reaction32: pSMAD2_trimer_n [nuc] => 3 pSMAD2_n [nuc]
   rate = nuc * Function_for_reaction32(index_kb_homotrimer, kb_trimmer, pS2_pS2_pS2_n)
33. reaction33: pSMAD2_trimer_c [cyt] => 3 pSMAD2_c [cyt]
   rate = cyt * Function_for_reaction33(index_kb_homotrimer, kb_trimmer, pS2_pS2_pS2_c)
34. reaction34: SMAD2_c [cyt] => SMAD2_n [nuc]
   rate = Function_for_reaction34(S2_c, S2_import_to_nuc, cyt)
   GO:0006606
35. reaction35: SMAD2_n [nuc] => SMAD2_c [cyt]
   rate = Function_for_reaction35(S2_export_from_nuc, S2_n, nuc)
   GO:0006611
36. reaction36: SMAD4_c [cyt] => SMAD4_n [nuc]
   rate = Function_for_reaction36(S4_c, S4_import_to_nuc, cyt)
   GO:0006606
37. reaction37: SMAD4_n [nuc] => SMAD4_c [cyt]
   rate = Function_for_reaction37(S4_export_from_nuc, S4_n, nuc)
   GO:0006611
38. reaction38: pSMAD2_c [cyt] => pSMAD2_n [nuc]
   rate = Function_for_reaction38(S2_import_to_nuc, cyt, pS2_c)
   GO:0006606
39. reaction39: pSMAD2_n [nuc] => pSMAD2_c [cyt]
   rate = Function_for_reaction39(S2_export_from_nuc, nuc, pS2_n)
   GO:0006611
40. reaction40: pSMAD2_pSMAD2_SMAD4_c [cyt] => pSMAD2_pSMAD2_SMAD4_n [nuc]
   rate = Function_for_reaction40(Trimer_import_to_nuc, cyt, pS2_pS2_S4_c)
   GO:0006606
41. reaction41: pSMAD2_trimer_c [cyt] => pSMAD2_trimer_n [nuc]
   rate = Function_for_reaction41(Trimer_import_to_nuc, cyt, pS2_pS2_pS2_c)
   GO:0006606
42. reaction42: pSMAD2_n [nuc] => SMAD2_n [nuc]
   rate = nuc * k_Dephos * pS2_n
43. reaction43: pSMAD2_pSMAD2_SMAD4_n [nuc] => pSMAD2_n [nuc] + SMAD2_n [nuc] + SMAD4_n [nuc]
   rate = nuc * Function_for_reaction43(index_trimer_dephos, k_Dephos, pS2_pS2_S4_n)
44. reaction44: (nothing) => SMAD2_c [cyt]
   rate = cyt * Function_for_reaction44(S2_export_from_nuc, S2_import_to_nuc, S2_total, kdeg_S2)
45. reaction45: (nothing) => SMAD4_c [cyt]
   rate = cyt * Function_for_reaction45(S4_export_from_nuc, S4_import_to_nuc, S4_total, kdeg_S4)
46. reaction46: (nothing) => TGFb_TGFR1_surface [cyt]
   rate = cyt * Function_for_reaction46(R1_total, index_k_out_1_relative_speed, k_in_1, kdeg_R1)
47. reaction47: (nothing) => TGFb_TGFR2_surface [cyt]
   rate = cyt * Function_for_reaction47(R2_total, index_k_out_2_relative_speed, k_in_2, kdeg_R2)
48. reaction50: (nothing) => SMAD7_mRNA1 [nuc]
   modifier: pSMAD2_pSMAD2_SMAD4_n [nuc] (raises the rate)
   rate = nuc * Function_for_reaction50_1_0(DRB, K_mran, hill_fact1, k_induced_S7_production, mRNA_prod, pS2_pS2_S4_n)
   GO:0009299
49. reaction51: SMAD7_mRNA1 [nuc] => SMAD7_mRNA [cyt]
   rate = Function_for_reaction51(Smad7mRNA1, export_cytoplasm, nuc)
   GO:0006397
50. reaction52: (nothing) => SMAD7 [cyt]
   modifier: SMAD7_mRNA [cyt] (raises the rate)
   rate = cyt * Function_for_reaction52(Smad7mRNA, k_S7_protein)
   GO:0009299
51. reaction53: SMAD2_c [cyt] => (nothing)
   rate = cyt * kdeg_S2 * S2_c
52. reaction54: SMAD2_n [nuc] => (nothing)
   rate = nuc * kdeg_S2 * S2_n
53. reaction55: pSMAD2_n [nuc] => (nothing)
   rate = nuc * kdeg_S2 * pS2_n
54. reaction56: pSMAD2_c [cyt] => (nothing)
   rate = cyt * kdeg_S2 * pS2_c
55. reaction57: SMAD4_c [cyt] => (nothing)
   rate = cyt * kdeg_S4 * S4_c
56. reaction58: SMAD4_n [nuc] => (nothing)
   rate = nuc * kdeg_S4 * S4_n
57. reaction59: pSMAD2_pSMAD2_SMAD4_c [cyt] => pSMAD2_c [cyt] + SMAD4_c [cyt]
   rate = cyt * kdeg_S2 * pS2_pS2_S4_c
58. reaction60: pSMAD2_pSMAD2_SMAD4_c [cyt] => 2 pSMAD2_c [cyt]
   rate = cyt * kdeg_S4 * pS2_pS2_S4_c
59. reaction61: pSMAD2_trimer_c [cyt] => 2 pSMAD2_c [cyt]
   rate = cyt * kdeg_S2 * pS2_pS2_pS2_c
60. reaction62: pSMAD2_pSMAD2_SMAD4_n [nuc] => pSMAD2_n [nuc] + SMAD4_n [nuc]
   rate = nuc * kdeg_S2 * pS2_pS2_S4_n
61. reaction63: pSMAD2_pSMAD2_SMAD4_n [nuc] => 2 pSMAD2_n [nuc]
   rate = nuc * kdeg_S4 * pS2_pS2_S4_n
62. reaction64: pSMAD2_trimer_n [nuc] => 2 pSMAD2_n [nuc]
   rate = nuc * kdeg_S2 * pS2_pS2_pS2_n
63. reaction65: SMAD7_mRNA1 [nuc] => (nothing)
   rate = nuc * kmRNA1deg_S7 * Smad7mRNA1
64. reaction66: SMAD7_mRNA [cyt] => (nothing)
   rate = cyt * kmRNAdeg_S7 * Smad7mRNA
65. reaction67: SMAD7 [cyt] => (nothing)
   rate = cyt * kdeg_S7 * S7

Rules and equations
- NUC_CYT_SMAD2 = offset_DRB + scale_DRB * (2 * pS2_pS2_S4_n + S2_n + pS2_n + 3 * pS2_pS2_pS2_n) / (2 * pS2_pS2_S4_c + S2_c + pS2_c + 3 * pS2_pS2_pS2_c)

Functions
- Function_for_reaction2(TGFb, TGFb_R2_surface, kf_R2_activation) = TGFb * TGFb_R2_surface * kf_R2_activation
- Function_for_reaction43(index_trimer_dephos, k_Dephos, pS2_pS2_S4_n) = index_trimer_dephos * k_Dephos * pS2_pS2_S4_n
- Function_for_reaction8(Active_Rec, index_kb_R1, kf_R1_activation) = Active_Rec * index_kb_R1 * kf_R1_activation
- Function_for_reaction35(S2_export_from_nuc, S2_n, nuc) = nuc * S2_n * S2_export_from_nuc
- Function_for_reaction16(Inactive_Rec, index_induced_ligand_deg, kin_deg_Ligand) = Inactive_Rec * index_induced_ligand_deg * kin_deg_Ligand
- Function_for_reaction51(Smad7mRNA1, export_cytoplasm, nuc) = nuc * Smad7mRNA1 * export_cytoplasm
- Function_for_reaction32(index_kb_homotrimer, kb_trimmer, pS2_pS2_pS2_n) = index_kb_homotrimer * kb_trimmer * pS2_pS2_pS2_n
- Function_for_reaction1(TGFb, TGFb_R2_surface, k_medium, kf_R2_activation) = TGFb * TGFb_R2_surface * kf_R2_activation / k_medium
- Function_for_reaction44(S2_export_from_nuc, S2_import_to_nuc, S2_total, kdeg_S2) = S2_total * (S2_import_to_nuc * kdeg_S2 + S2_export_from_nuc * kdeg_S2 + kdeg_S2^2) / (2 * S2_import_to_nuc + S2_export_from_nuc + kdeg_S2)
- Function_for_reaction34(S2_c, S2_import_to_nuc, cyt) = cyt * S2_c * S2_import_to_nuc
- Function_for_reaction47(R2_total, index_k_out_2_relative_speed, k_in_2, kdeg_R2) = R2_total * k_in_2 * kdeg_R2^2 / (k_in_2 * kdeg_R2 + kdeg_R2^2 + index_k_out_2_relative_speed * k_in_2 * kdeg_R2)
- Function_for_reaction6(Active_R2, index_kb_R2, k_medium, kf_R2_activation) = Active_R2 * index_kb_R2 * kf_R2_activation / k_medium
- Function_for_reaction4(Active_R2, index_kb_R2, kf_R2_activation) = Active_R2 * index_kb_R2 * kf_R2_activation
- Function_for_reaction25(Active_Rec_endo, S2_c, k_phosphorylation) = Active_Rec_endo * S2_c * k_phosphorylation
- Function_for_reaction3(TGFb, TGFb_R2_surface, kf_R2_activation) = TGFb * TGFb_R2_surface * kf_R2_activation
- Function_for_reaction21(TGFb_R2_endo, index_k_out_2_relative_speed, k_in_2) = TGFb_R2_endo * index_k_out_2_relative_speed * k_in_2
- Function_for_reaction36(S4_c, S4_import_to_nuc, cyt) = cyt * S4_c * S4_import_to_nuc
- Function_for_reaction46(R1_total, index_k_out_1_relative_speed, k_in_1, kdeg_R1) = R1_total * k_in_1 * kdeg_R1^2 / (k_in_1 * kdeg_R1 + kdeg_R1^2 + index_k_out_1_relative_speed * k_in_1 * kdeg_R1)
- Function_for_reaction38(S2_import_to_nuc, cyt, pS2_c) = cyt * S2_import_to_nuc * pS2_c
- Function_for_reaction22(Active_Rec, index_active_Rec_internalize, k_in_1) = Active_Rec * index_active_Rec_internalize * k_in_1
- Function_for_reaction40(Trimer_import_to_nuc, cyt, pS2_pS2_S4_c) = cyt * Trimer_import_to_nuc * pS2_pS2_S4_c
- Function_for_reaction5(Active_R2, index_kb_R2, kf_R2_activation) = Active_R2 * index_kb_R2 * kf_R2_activation
- Function_for_reaction52(Smad7mRNA, k_S7_protein) = Smad7mRNA * k_S7_protein
- Function_for_reaction31(index_kf_homotrimer, kf_trimmer, pS2_n) = index_kf_homotrimer * kf_trimmer * pS2_n^3
- Function_for_reaction50_1_0(DRB, K_mran, hill_fact1, k_induced_S7_production, mRNA_prod, pS2_pS2_S4_n) = DRB * (mRNA_prod + k_induced_S7_production * pS2_pS2_S4_n^hill_fact1 / (K_mran^hill_fact1 + pS2_pS2_S4_n^hill_fact1))
- Function_for_reaction33(index_kb_homotrimer, kb_trimmer, pS2_pS2_pS2_c) = index_kb_homotrimer * kb_trimmer * pS2_pS2_pS2_c
- Function_for_reaction41(Trimer_import_to_nuc, cyt, pS2_pS2_pS2_c) = cyt * Trimer_import_to_nuc * pS2_pS2_pS2_c
- Function_for_reaction45(S4_export_from_nuc, S4_import_to_nuc, S4_total, kdeg_S4) = S4_total * (S4_import_to_nuc * kdeg_S4 + S4_export_from_nuc * kdeg_S4 + kdeg_S4^2) / (2 * S4_import_to_nuc + S4_export_from_nuc + kdeg_S4)
- Function_for_reaction37(S4_export_from_nuc, S4_n, nuc) = nuc * S4_n * S4_export_from_nuc
- Function_for_reaction17(Inactive_Rec, index_induced_R2_deg, kdeg_R2) = Inactive_Rec * index_induced_R2_deg * kdeg_R2
- Function_for_reaction20(TGFb_R1_endo, index_k_out_1_relative_speed, k_in_1) = TGFb_R1_endo * index_k_out_1_relative_speed * k_in_1
- Function_for_reaction39(S2_export_from_nuc, nuc, pS2_n) = nuc * S2_export_from_nuc * pS2_n
- Function_for_reaction30(index_kf_homotrimer, kf_trimmer, pS2_c) = index_kf_homotrimer * kf_trimmer * pS2_c^3
- Function_for_reaction15(Inactive_Rec, index_seq_kb, kf_Seq_S7_Rec) = Inactive_Rec * index_seq_kb * kf_Seq_S7_Rec

Parameters
K_mran = 223.595; R1_total = 34.8728; R2_total = 34.9992; S2_export_from_nuc = 1.9987; S2_import_to_nuc = 0.371577; S2_total = 876.042; S4_export_from_nuc = 0.196811; S4_import_to_nuc = 0.0370885; S4_total = 629.893; Trimer_import_to_nuc = 0.144033; export_cytoplasm = 0.0304371; hill_fact1 = 3.98593
index_active_Rec_internalize = 0.537381; index_induced_R2_deg = 1.00038; index_induced_ligand_deg = 2.72107; index_k_out_1_relative_speed = 0.566652; index_k_out_2_relative_speed = 0.245785; index_kb_R1 = 1.6123; index_kb_R2 = 8.70468; index_kb_homotrimer = 0.0164056; index_kf_homotrimer = 4.48446; index_seq_kb = 0.000881183; index_trimer_dephos = 2.60999; k5 = 47
k_Dephos = 0.139418; k_S7_protein = 0.21827; k_disso_Active_Rec = 0.00103715; k_in_1 = 0.200921; k_in_2 = 0.625805; k_induced_S7_production = 4.99901; k_medium = 2018.93; k_phosphorylation = 0.0701274; kb_trimmer = 1.60762; kdeg_R1 = 0.0586555; kdeg_R2 = 0.00100039; kdeg_S2 = 0.000514148
kdeg_S4 = 0.00480203; kdeg_S7 = 0.00102254; kf_R1_activation = 4.98548; kf_R2_activation = 4.95555; kf_Seq_S7_Rec = 0.882167; kf_trimmer = 4.8143; kin_deg_Ligand = 0.720198; kmRNA1deg_S7 = 0.00521889; kmRNAdeg_S7 = 0.0990155; mRNA_prod = 0.0130887; TGFb_LIGAND_Dose = 100; DRB = 1
offset_DRB = 0.0286195; scale_DRB = 1.0205

Initial assignments
- TGFb_R1_surface = R1_total * kdeg_R1 * (kdeg_R1 + index_k_out_1_relative_speed * k_in_1) / (k_in_1 * kdeg_R1 + kdeg_R1^2 + index_k_out_1_relative_speed * k_in_1 * kdeg_R1)
- TGFb_R2_surface = R2_total * kdeg_R2 * (kdeg_R2 + index_k_out_2_relative_speed * k_in_2) / (k_in_2 * kdeg_R2 + kdeg_R2^2 + index_k_out_2_relative_speed * k_in_2 * kdeg_R2)
- TGFb_R1_endo = R1_total * k_in_1 * kdeg_R1 / (k_in_1 * kdeg_R1 + kdeg_R1^2 + index_k_out_1_relative_speed * k_in_1 * kdeg_R1)
- TGFb_R2_endo = R2_total * k_in_2 * kdeg_R2 / (k_in_2 * kdeg_R2 + kdeg_R2^2 + index_k_out_2_relative_speed * k_in_2 * kdeg_R2)
- TGFb = TGFb_LIGAND_Dose
- S2_c = S2_total * (S2_export_from_nuc + kdeg_S2) / (2 * S2_import_to_nuc + S2_export_from_nuc + kdeg_S2)
- S4_c = S4_total * (S4_export_from_nuc + kdeg_S4) / (2 * S4_import_to_nuc + S4_export_from_nuc + kdeg_S4)
- Smad7mRNA = export_cytoplasm * mRNA_prod / (2 * kmRNAdeg_S7 * (export_cytoplasm + kmRNA1deg_S7))
- S7 = export_cytoplasm * k_S7_protein * mRNA_prod / (2 * kdeg_S7 * kmRNAdeg_S7 * (export_cytoplasm + kmRNA1deg_S7))
- Smad7mRNA1 = mRNA_prod / (export_cytoplasm + kmRNA1deg_S7)
- S2_n = 2 * S2_total * S2_import_to_nuc / (2 * S2_import_to_nuc + S2_export_from_nuc + kdeg_S2)
- S4_n = 2 * S4_total * S4_import_to_nuc / (2 * S4_import_to_nuc + S4_export_from_nuc + kdeg_S4)

This is Strasen2018 - TGFb SMAD Signalling - DRB treatment (BioModels BIOMD0000000997).

Organism: Homo sapiens
Publication: PMID 29371237
Annotated as: GO:0007179, GO:0038105

Simulates figure 4H. DRB = 1 simulates the wild type condition and DRB = 0.2 simulates the DRB treated condition.